Synthesis and processing of ENV and VPU

Organism: Homo sapiens
Source: Reactome R-HSA-171286; GO: viral protein processing (GO:0019082)

Part of: Assembly Of The HIV Virion

The two viral membrane proteins, Env and the accessory protein Vpu, which are encoded by the same mRNA, are translated on the rough ER. All virion components need to traffic from their point of synthesis to sites of assembly on the plasma membrane. Env is an integral membrane protein. It is inserted cotranslationally into ER membranes and then travels through the cellular secretory pathway where it is glycosylated, assembled into trimeric complexes, processed into the gp41 and gp120 subunits by the cellular protease furin.
Evidence (PubMed): 22762019

Steps in order:

1. Splicing of HIV RNA transcript
HIV is characterized by the production of multiple-spliced RNA species. The genomic fragmant is processesed creating multiple mRNA fragments.
Inputs: HIV-1 mRNA (EMBL:AF033819) [nucleoplasm]
Outputs: Spliced Env mRNA (EMBL:AF033819) [cytosol]
Evidence (PubMed): 20082634
Leads to: step 2, step 8

2. Synthesis of ENV polyprotein
The ENV precursor protein gp160 is synthesized.
Inputs: Spliced Env mRNA (EMBL:AF033819) [cytosol]
Outputs: Envelope glycoprotein gp160 [endoplasmic reticulum membrane]
Evidence (PubMed): 22762019
Leads to: step 3

3. Glycosylation of ENV polyprotein
There are numerous N-linked glycosylation sites that are important for infectivity of human immunodeficiency virus type 1. With more than 20 consensus N-linked glycosylation sites in gp120 it is expected that a number are important for virion function.
Inputs: Envelope glycoprotein gp160
Outputs: Envelope glycoprotein gp160
Location: endoplasmic reticulum membrane
Evidence (PubMed): 1549584
Leads to: step 4

4. Folding and Oligomerization of ENV glycoprotein
The monomeric GP160 ENV precursor protein assembles into a trimer.
Inputs: 3 Envelope glycoprotein gp160
Outputs: Trimeric ENV precursor
Location: endoplasmic reticulum membrane
Where:
  Trimeric ENV precursor = complex of 3 Envelope glycoprotein gp160
Evidence (PubMed): 16728975
Leads to: step 5

5. Transport of trimeric ENV precursor to Golgi apparatus
The trimeric ENV precursor complex is transported from the ER to the Golgi.
Inputs: Trimeric ENV precursor [endoplasmic reticulum membrane]
Outputs: Trimeric ENV precursor [Golgi membrane]
Evidence (PubMed): 17129629
Leads to: step 6

6. Cleavage of the viral Env gp160 precursor polyprotein
The trimeric gp160 complexes are cleaved into the gp41 and gp120 subunits by the cellular protease furin.
Inputs: Trimeric ENV precursor [Golgi membrane]
Outputs: Trimeric gp120:gp41 oligomer [cytosol]
Catalyst: Furin [Golgi membrane], serine-type endopeptidase activity (EC 3.4.21.-)
Where:
  Trimeric gp120:gp41 oligomer = complex of 3 gp41 homotrimer, 3 gp120 homotrimer
  gp41 homotrimer = complex of 3 Transmembrane protein gp41 (P04578) (env)
  gp120 homotrimer = complex of 3 Surface protein gp120 (P04578) (env)
Evidence (PubMed): 8163529
Leads to: step 7

7. Transport of trimeric gp41:gp120 to plasma membrane
The cleaved and assembled gp41:gp121 complexes are transport to teh plasma membrane. This complex ultimately arrives via the cellular secretion pathway. Env is an integral membrane protein shuttled through the ER and Golgi where it was glycosylated and cleaved into the gp41 and gp120 subunits. The trimeric complex is brought to the plasma membrane by the host vesicular transport system. Only 7-14 trimers are present per virion.
Inputs: Trimeric gp120:gp41 oligomer [cytosol]
Outputs: Trimeric gp120:gp41 oligomer [plasma membrane]
Evidence (PubMed): 2002555

8. Synthesis of VPU protein
As the Rev protein accumulates, nuclear export of the singly and unspliced mRNAs is facilitated. These mRNAs express the Vif, Vpr, Vpu, Env proteins and the Gag and Gag-Pol polyproteins, respectively, and require Rev, which overcomes the restriction of nuclear export of intron-containing transcripts by accessing the CRM1 nuclear export pathway
Inputs: Spliced Env mRNA (EMBL:AF033819) [cytosol]
Outputs: VPU (P05919) [endoplasmic reticulum membrane]
Evidence (PubMed): 20082634
Leads to: step 9

9. Transport of VPU to Golgi apparatus
VPU is shuttled through the ER:Golgi protein expression pathway.
Inputs: VPU (P05919) [endoplasmic reticulum membrane]
Outputs: VPU (P05919) [Golgi membrane]
Evidence (PubMed): 22553496
Leads to: step 10

10. Transport of VPU to Plasma Membrane
Once transported to the plasma membrane the VPU protein will be incorporated into the assembling virus. The Vpu accessory protein is found to be required for efficient virion release from some cell lines but completely dispensible in others.
Inputs: VPU (P05919) [Golgi membrane]
Outputs: VPU (P05919) [plasma membrane]
Evidence (PubMed): 22553496

Members (1): FURIN
Human immunodeficiency virus 1 genes: EMBL:AF033819
HIV-1 M:B_HXB2R genes: env, vpu